# YhcF regulon

Organism: Lactobacillus helveticus DPC 4571
Source: RegPrecise 3
Regulator type: Transcription factor
Size: 7 genes in 2 operons
Method: comparative genomics reconstruction; positions are relative to the first gene's start codon

Regulated operons:
- yhcF-yhcG-yhcI-yhcI2-yhcI3. Site: AGTGTAATAGACATGTAATACAGC at -44 (score 5.5). Genes: yhcF (lhv_1290): Transcriptional regulator, GntR family; yhcG (lhv_1289): ABC-type multidrug transport system, ATPase component; yhcI (lhv_1288): ABC-type multidrug transport system, permease component; yhcI2 (lhv_1287): ABC-type multidrug transport system, permease component; yhcI3 (lhv_1286): ABC-type multidrug transport system, permease component.
- ytsC-ytsB. Site: AGTGTATTGAGTTAATAATACAGT at -56 (score 5.5). Genes: ytsC (lhv_1774): Putative antimicrobial peptide ABC exporter, ATP-binding subunit; ytsB (lhv_1773): ABC-type antimicrobial peptide transport system, permease component.

Biological process: Multidrug resistance; Multidrug efflux
Regulator family: GntR/Others
Regulator locus tag: lhv_1290
Regulog: YhcF - Lactobacillaceae
